MNXR138201: Menaquinone cytochrome oxidoreductase (periplasmic) 3 proton translocated / 2e-

Reaction: 3 PMF (MNXM01) [side 1] + Menaquinol 8 (MNXM1368769) [side 1] + 2 Ferricytochrome c (MNXM731954) [side 1] = 3 PMF (MNXM01) [side 2] + 2 Ferrocytochrome C (MNXM1108006) [side 1] + MK-8 (MNXM1370053) [side 1] + 2 H(+) (MNXM1) [side 1]
Mass and charge balanced. Transport between compartments.

The same reaction in each source database:
- BiGG CYTMQOR3pp (Menaquinone cytochrome oxidoreductase (periplasmic) 3 proton translocated / 2e-): Menaquinone 8 [cytosol] + 3 H+ [periplasm] + 2 Ferrocytochrome C [cytosol] = H+ [cytosol] + Menaquinol 8 [cytosol] + 2 Ferricytochrome c [cytosol]
